Teichoic acid biosynthesis in Plasmodium cynomolgi strain B
Subsystem of iAM_Pc455, a genome-scale metabolic model of Plasmodium cynomolgi strain B. It holds 1 reaction and 1 gene.
The model file names no subsystems; reactions are grouped by the subsystem or pathway that their identifiers have in BiGG, VMH, KEGG or MetaCyc, so a group may be only a fragment of its pathway.

1. Trans-hexaprenyltranstransferase, EC 2.5.1.-
   All trans Hexaprenyl diphosphate + Isopentenyl diphosphate → All-trans-Heptaprenyl diphosphate + Diphosphate  (cytosol)
   Genes: PCYB_042740